Increase, DNA double-strand breaks leads to Increase, Apoptosis
Key event relationship 3096, AOP-Wiki
Upstream event: Increase, DNA double-strand breaks
Downstream event: Increase, Apoptosis

Part of:
- Excessive reactive oxygen species production leading to mortality (4) (AOP 330)